Organism: Pseudomonas aeruginosa PAO1
Location: Cytoplasmic

Protein: conserved hypothetical protein (PA4604); also called yjiA